EC 1.14.13.182: 2-heptyl-3-hydroxy-4(1H)-quinolone synthase

Other names: 2-heptyl-3,4-dihydroxyquinoline synthase
Class: Oxidoreductases (EC 1.-.-.-) > Acting on paired donors, with incorporation or reduction of molecular oxygen. The oxygen incorporated need not be derived from O2 (EC 1.14.-.-) > With NADH or NADPH as one donor, and incorporation of one atom of oxygen (EC 1.14.13.-)
Reaction catalysed:
- 2-heptyl-4(1H)-quinolone + NADH + O2 + H(+) = 2-heptyl-3-hydroxy-4(1H)-quinolone + NAD(+) + H2O
Rhea reactions: 2-heptyl-4(1H)-quinolone + NADH + O2 + H(+) = 2-heptyl-3-hydroxy-4(1H)-quinolone + NAD(+) + H2O (RHEA:37871)
Comments:
- The enzyme from the bacterium Pseudomonas aeruginosa catalyzes the terminal step in biosynthesis of the signal molecule 2-heptyl-3,4-dihydroxyquinoline that plays a role in regulation of virulence genes.

Swiss-Prot proteins (5 in 4 organisms):
- Mycobacteroides abscessus (strain ATCC 19977 / DSM 44196 / CCUG 20993 / CIP 104536 / JCM 13569 / NCTC 13031 / TMC 1543 / L948) (Mycobacterium abscessus): aqdB (B1MFK1)
- Pseudomonas aeruginosa (strain ATCC 15692 / DSM 22644 / CIP 104116 / JCM 14847 / LMG 12228 / 1C / PRS 101 / PAO1): pqsH (Q9I0Q0)
- Pseudomonas aeruginosa (strain UCBPP-PA14): pqsH (Q02N79)
- Rhodococcus erythropolis (Arthrobacter picolinophilus): aqdB1 (A0A0E4AFG7), aqdB2 (A0A0E4AFH6)
